# Majewski Syndrome
Organism: Homo sapiens
Source: DisGeNet, disease

Members (14):
1. CEP120, DYNC2H1, DYNC2I1, DYNC2I2, DYNC2LI1, DYNLT2B, IFT140, IFT172, IFT52, KIAA0586, NEK1, TRAF3IP1, TTC21B, WDR35